An enzyme

[Reaction]
  5-methyltetrahydrofolate + 2 oxidized ferredoxin = 5,10-methylenetetrahydrofolate + 2 reduced ferredoxin + 2 H+

[Reactions in KEGG]
  5,10-Methylenetetrahydrofolate + 2 Reduced ferredoxin + 2 H+ <=> 5-Methyltetrahydrofolate + 2 Oxidized ferredoxin (R01217)

[Substrates]
  5-methyltetrahydrofolate; oxidized ferredoxin

[Products]
  5,10-methylenetetrahydrofolate; reduced ferredoxin; H+

[Pathways]
  One carbon pool by folate (map00670)

Name of this enzyme: methylenetetrahydrofolate reductase (ferredoxin)
EC 1.5.7.1
Class: Oxidoreductases > Acting on the CH-NH group of donors > With an iron-sulfur protein as acceptor
Systematic name: 5-methyltetrahydrofolate:ferredoxin oxidoreductase
Also called: 5,10-methylenetetrahydrofolate reductase

[Comment]
  An iron-sulfur flavoprotein that also contains zinc. The enzyme from Clostridium formicoaceticum catalyses the reduction of methylene blue, menadione, benzyl viologen, rubredoxin or FAD with 5-methyltetrahydrofolate and the oxidation of reduced ferredoxin or FADH2 with 5,10-methylenetetrahydrofolate. However, unlike EC 1.5.1.53, methylenetetrahydrofolate reductase (NADPH); EC 1.5.1.54, methylenetetrahydrofolate reductase (NADH); or EC 1.5.1.20, methylenetetrahydrofolate reductase [NAD(P)H], there is no activity with either NADH or NADP+.

[History]
  EC 1.5.7.1 created 2005, modified 2021

[References]
  Clark JE and Ljungdahl LG. Purification and properties of 5,10-methylenetetrahydrofolate reductase, an iron-sulfur flavoprotein from Clostridium formicoaceticum. J Biol Chem 259:10845-9 (1984) PMID:6381490
